Pathway figure: Possible humification pathway of EP
Paper: Inducing hour-level humification of Enteromorpha prolifera to fabricate fulvic-like acid fertilizer with Fenton’s reagent. Dongqing Cai, et al. Nat Commun. 2025;16(NA). PMC12217275, F5

Caption: EP’s organic matters (mainly polysaccharides and proteins) undergo •OH/•O2--mediated degradation into small molecules (e.g. sugar, reducing sugar, peptides/amino acids). Sugar or reducing sugar may undergo dehydration, cyclization, carboxylation and Maillard reaction by free radical attack to form furfurals, glyoxal, and pyranone derivatives etc. Peptides/amino acids mainly undergo carbonyl-amino condensation to form N-heterocyclics. These precursors may be reacted by HAT/RAF/SET, further generating •R that polymerized into FLA. The cartoon schematics of EP and FLA in the figure were made in PowerPoint, and the chemical structures in the figure were drawn using ChemDraw. Related GC-MS and Py-GCMS data are provided in Table S4, 5
